Organism: Salmonella schwarzengrund (strain CVM19633)

Sub-pathway: glycine from L-serine
Step 1 of 1: Serine hydroxymethyltransferase, gene glyA (SeSA_A2796), UniProt B4TRY8, EC 2.1.2.1
  (6R)-5,10-methylene-5,6,7,8-tetrahydrofolate + glycine + H2O = (6S)-5,6,7,8-tetrahydrofolate + L-serine [RHEA:15481]
  Cofactors: pyridoxal 5'-phosphate
  Location: Cytoplasm
  Function: Catalyzes the reversible interconversion of serine and glycine with tetrahydrofolate (THF) serving as the one-carbon carrier. This reaction serves as the major source of one-carbon groups required for the biosynthesis of purines, thymidylate, methionine, and other important biomolecules. Also exhibits THF-independent aldolase activity toward beta-hydroxyamino acids, producing glycine and aldehydes, via a retro-aldol mechanism.
  Evidence for the pathway: by sequence model

Pathway: glycine biosynthesis (amino-acid biosynthesis) in Salmonella schwarzengrund (strain CVM19633).
